MNXR155465: D Amino acid dehydrogenase D met

Reaction: FADH2 (MNXM1105762) + 2 H(+) (MNXM1) + 4-methylsulfanyl-2-oxobutanoate (MNXM276) + NH4(+) (MNXM729302) = D-methionine (MNXM1275) + FAD (MNXM1364149) + H2O (WATER)
Mass and charge balanced.
Compounds:
- FADH2 (MNXM1105762; chebi:58307), C27H33N9O15P2, charge -2, SMILES CC1=CC2=C(C=C1C)N(C[C@H](O)[C@H](O)[C@H](O)COP(=O)([O-])OP(=O)([O-])OC[C@H]1O[C@@H](N3C=NC4=C3N=CN=C4N)[C@H](O)[C@@H]1O)C1=C(N2)C(=O)NC(=O)N1
- H(+) (MNXM1; mnx:PROTON), H, charge 1, SMILES [H+]
- 4-methylsulfanyl-2-oxobutanoate (MNXM276; chebi:16723), C5H7O3S, charge -1, SMILES CSCCC(=O)C(=O)[O-]
- NH4(+) (MNXM729302; chebi:28938), H4N, charge 1, SMILES [H][N+]([H])([H])[H]
- D-methionine (MNXM1275; chebi:57932), C5H11NO2S, charge 0, SMILES CSCC[C@@H]([NH3+])C(=O)[O-]
- FAD (MNXM1364149; chebi:57692), C27H33N9O15P2, charge 0, SMILES CC1=CC2=C(C=C1C)N(C[C@H](O)[C@H](O)[C@H](O)COP(=O)(O)OP(=O)(O)OC[C@H]1O[C@@H](N3C=NC4=C3N=CN=C4N)[C@H](O)[C@@H]1O)C1=NC(=O)NC(=O)C1=N2
- H2O (WATER; mnx:WATER), H2O, charge 0, SMILES [H]O[H]

The same reaction in each source database:
- BiGG DAAD4 (D Amino acid dehydrogenase D met): Flavin adenine dinucleotide reduced + Ammonium + 2-keto-4-methylthiobutyrate = Flavin adenine dinucleotide oxidized + H2O H2O + D-Methionine
